A lipid-related gene of Escherichia coli K-12 (LIPID MAPS Proteome Database).

Similarity: Belongs to the acetyltransferase family. {ECO:0000305}.
Similarity: Contains 1 N-acetyltransferase domain. {ECO:0000255 PROSITE-ProRule:PRU00532}.
Domains: Acyl-CoA N-acyltransferase; GNAT domain

Together, these records describe yhbS, GNAT family putative N-acetyltransferase (Escherichia coli K-12).